RAG1-RAG2 (RAG1-RAG2 V(D)J Recombinase)
Signalling relations curated in SPIKE. Organism: Homo sapiens.
The coexpressed RAG1 and RAG2 proteins form a mixed tetramer in solution which contains two molecules of each protein.

- Complex with members: RAG2, RAG1
- Downstream: RAG1-RAG2 activates (+) DSB [Helmink 2011, PMID 21160476]